Transferred to 3.4.13.18
EC 3.4.3.6
Class: Hydrolases > Acting on peptide bonds (peptidases) > Dipeptide hydrolases (deleted sub-subclass)

## Comment
Transferred entry: iminodipeptidase. Now EC 3.4.13.18, cytosol nonspecific dipeptidase

## History
EC 3.4.3.6 created 1961, deleted 1972
